L-methionine biosynthesis via de novo pathway in Shewanella baltica (strain OS195)

Class: Amino-acid biosynthesis

Sub-pathway: O-succinyl-L-homoserine from L-homoserine
Step 1 of 1: Homoserine O-succinyltransferase, gene metAS (Sbal195_1524), UniProt A9KVF7, EC 2.3.1.46
  L-homoserine + succinyl-CoA = O-succinyl-L-homoserine + CoA [RHEA:22008]
  Location: Cytoplasm
  Evidence for the pathway: by sequence model
